# notch pathway
Organism: Homo sapiens
Source: ICELLNET, functional category of intercellular communication
Parent category: receptor

Members (4):
1. NOTCH1, NOTCH2, NOTCH3, NOTCH4